Cortol
KEGG compound C05482
Also called: 5beta-Pregnane-3alpha,11beta,17,20alpha,21-pentol

[Properties]
- Formula: C21H36O5
- Exact mass: 368.2563
- Mol weight: 368.51

[Reactions]
- Cortol + NAD+ <=> Urocortisol + NADH + H+ (R04834, EC 1.1.1.53)

[Pathways]
- Steroid hormone biosynthesis (map00140)
- Metabolic pathways (map01100)

[Classification]
- Lipids > ST  Sterol lipids > ST02 Steroids > ST0203 C21 steroids (gluco/mineralocorticoids, progestogins) and derivatives

[Cross-references]
- CAS: 516-38-1
- PubChem: 7842
- LIPIDMAPS: LMST02030228
- NIKKAJI: J6.307J
